A lipid-related gene of Arabidopsis thaliana (LIPID MAPS Proteome Database).

EC Number: 3.6.3.1
Catalytic Activity: ATP + H(2)O + phospholipid(Side 1) = ADP + phosphate + phospholipid(Side 2).
Function: Involved in transport of phospholipids.
Similarity: Belongs to the cation transport ATPase (P-type) (TC 3.A.3) family. Type IV subfamily. {ECO:0000305}.
Subcellular Location: Membrane; Multi-pass membrane protein.
Reactome pathways: Ion channel transport; Ion transport by P-type ATPases; Transmembrane transport of small molecules
GO function: ATP binding (IEA); cation-transporting ATPase activity (IEA); magnesium ion binding (IEA); phospholipid-translocating ATPase activity (IEA)
GO component: integral component of membrane (IEA); membrane (IDA); plasma membrane (IDA)
Domains: ATPase_P-typ_transduc_dom_A; Cation_transp_P_typ_ATPase; HAD-like domain; P-type ATPase, cytoplasmic domain N; P-type ATPase, phosphorylation site; P-type ATPase, subfamily IV; Phospholipid-transporting P-type ATPase

This is ALA1, phospholipid-transporting ATPase 1 (Arabidopsis thaliana).